RHEA:55672: poly(ribitol-phosphate) beta-N-acetylglucosaminyltransferase

Enzyme classification: EC 2.4.1.355, poly(ribitol-phosphate) beta-N-acetylglucosaminyltransferase
Equation: 4-O-[(D-ribitylphospho)(n)-di{(2R)-glycerylphospho}]-N-acetyl-beta-D-mannosaminyl-(1->4)-N-acetyl-alpha-D-glucosaminyl di-trans,octa-cis-undecaprenyl diphosphate + n UDP-N-acetyl-alpha-D-glucosamine = 4-O-([2-N-acetyl-beta-D-glucosaminyl-1-D-ribitylphospho](n)-di{[2R]-1-glycerylphospho})-N-acetyl-beta-D-mannosaminyl-(1->4)-N-acetyl-alpha-D-glucosaminyl di-trans,octa-cis-undecaprenyl diphosphate + n UDP + n H(+)
Left side:
- 4-O-[(D-ribitylphospho)(n)-di{(2R)-glycerylphospho}]-N-acetyl-beta-D-mannosaminyl-(1->4)-N-acetyl-alpha-D-glucosaminyl di-trans,octa-cis-undecaprenyl diphosphate: POLYMER:12840; formula C77H128N2O27P4(C5H10O7P)n, charge (-4)(-1)n; polymer of CHEBI:133896
- n x UDP-N-acetyl-alpha-D-glucosamine [UDP-N-acetyl-α-D-glucosamine(2−)]: CHEBI:57705; formula C17H25N3O17P2, charge -2; SMILES CC(=O)N[C@H]1[C@@H](OP(=O)([O-])OP(=O)([O-])OC[C@H]2O[C@@H](n3ccc(=O)[nH]c3=O)[C@H](O)[C@@H]2O)O[C@H](CO)[C@@H](O)[C@@H]1O
Right side:
- 4-O-([2-N-acetyl-beta-D-glucosaminyl-1-D-ribitylphospho](n)-di{[2R]-1-glycerylphospho})-N-acetyl-beta-D-mannosaminyl-(1->4)-N-acetyl-alpha-D-glucosaminyl di-trans,octa-cis-undecaprenyl diphosphate: POLYMER:14257; formula C77H128N2O27P4(C13H23NO12P)n, charge (-4)(-1)n; polymer of CHEBI:139146
- n x UDP [UDP(3−)]: CHEBI:58223; formula C9H11N2O12P2, charge -3; SMILES O=c1ccn([C@@H]2O[C@H](COP(=O)([O-])OP(=O)([O-])[O-])[C@@H](O)[C@H]2O)c(=O)[nH]1
- n x H(+) [hydron]: CHEBI:15378; formula H, charge 1; SMILES [H+]
Status: approved, chemically balanced.
Cross-references: KEGG R12014

Enzymes curated in Swiss-Prot (2 proteins, 2 organisms):
- Staphylococcus aureus (strain MW2): tarS, Poly(ribitol-phosphate) beta-N-acetylglucosaminyltransferase TarS (A0A0H3JVA1; experimental; PMID:23027967)
- Staphylococcus aureus (strain Mu50 / ATCC 700699): tarS, Poly(ribitol-phosphate) beta-N-acetylglucosaminyltransferase TarS (A0A0H3JPC6; experimental; PMID:27973583)

Literature: PMID:27973583, PMID:23027967
